Reaction catalysed:
- Endohydrolysis of alpha-(1->3)-linkages between 3,6-anhydro-alpha-L-galactopyranose and beta-D-galactopyranose-6-sulfate units in funoran

Swiss-Prot proteins (1 in 1 organisms):
- Aquimarina sp. (strain AD1): D1815_03730 (P0DY28)

This is EC 3.2.1.228, funoran endo-alpha-hydrolase.
Other names: alpha-funoranase
Class: Hydrolases (EC 3.-.-.-) > Glycosylases (EC 3.2.-.-) > Glycosidases, i.e. enzymes hydrolyzing O- and S-glycosyl compounds (EC 3.2.1.-)
Comments:
- The enzyme is an endo hydrolase that hydrolyzes the alpha-(1->3) bond in funoran, a polysaccharide produced by red algae of the genus Gloiopeltis.
- The cleavage point is different from EC 3.2.1.222.
- The enzyme from the marine bacterium Aquimarina sp. AD1 also cleaves the alpha-(1->3) glycosidic bond between 3,6-anhydro-alpha-L-galactopyranose and beta-D-galactopyranose of agarose (cf. EC 3.2.1.158).
- The anomeric configuration of the product (configuration retaining or inverting) has not yet been determined.
